Ecoli-GEM: genome-scale metabolic model of Escherichia coli str. K-12 substr. MG1655

The model has 2710 reactions, 1877 metabolites and 1514 genes. Metabolites by compartment: cytosol 1071, periplasm 465, extracellular space 341.

Subsystems (reactions, genes):
- Transport, Inner Membrane: 366, 299
- Extracellular exchange: 331, 0
- Transport, Outer Membrane Porin: 275, 8
- Glycerophospholipid Metabolism: 246, 24
- Alternate Carbon Metabolism: 232, 231
- Cofactor and Prosthetic Group Biosynthesis: 220, 183
- Nucleotide Salvage Pathway: 150, 99
- Cell Envelope Biosynthesis: 138, 58
- Inorganic Ion Transport and Metabolism: 118, 86
- Lipopolysaccharide Biosynthesis / Recycling: 72, 59
- Transport, Outer Membrane: 58, 27
- Oxidative Phosphorylation: 52, 103
- Membrane Lipid Metabolism: 43, 17
- Arginine and Proline Metabolism: 39, 41
- Murein Recycling: 38, 40
- Purine and Pyrimidine Biosynthesis: 29, 25
- Unassigned: 26, 36
- Tyrosine, Tryptophan, and Phenylalanine Metabolism: 24, 24
- Glycolysis/Gluconeogenesis: 23, 36
- Threonine and Lysine Metabolism: 20, 26
- Glycine and Serine Metabolism: 19, 22
- Methionine Metabolism: 19, 20
- Nitrogen Metabolism: 17, 19
- Valine, Leucine, and Isoleucine Metabolism: 16, 16
- Murein Biosynthesis: 15, 19
- Citric Acid Cycle: 14, 22
- Cysteine Metabolism: 14, 27
- Pentose Phosphate Pathway: 12, 14
- Pyruvate Metabolism: 10, 37
- Histidine Metabolism: 10, 9
- Methylglyoxal Metabolism: 9, 10
- Alanine and Aspartate Metabolism: 9, 13
- Folate Metabolism: 9, 10
- Anaplerotic Reactions: 8, 10
- Metabolite Repair: 8, 2
- Intracellular demand: 6, 0
- Glutamate Metabolism: 6, 9
- Biomass and maintenance functions: 4, 2
- Glyoxylate Metabolism: 4, 3
- tRNA Charging: 1, 1

Biomass reaction E. coli biomass objective function (iML1515) - WT - with 75.37 GAM estimate: 0.000223 10-Formyltetrahydrofolate [cytosol] + 0.000223 2-Demethylmenaquinol 8 [cytosol] + 2.5e-05 [2Fe-2S] iron-sulfur cluster [cytosol] + 0.000248 [4Fe-4S] iron-sulfur cluster [cytosol] + 0.000223 5-Methyltetrahydrofolate [cytosol] + 0.000279 Acetyl-CoA [cytosol] + 0.000223 Adenosylcobalamin [cytosol] + 0.499149 L-Alanine [cytosol] + 0.000223 S-Adenosyl-L-methionine [cytosol] + 0.28742 L-Arginine [cytosol] + 0.234232 L-Asparagine [cytosol] + 0.234232 L-Aspartate [cytosol] + 75.5522 ATP [cytosol] + 2e-06 Biotin [cytosol] + 0.004952 Calcium [cytosol] + 0.000223 Chorismate [cytosol] + 0.004952 Chloride [cytosol] + 0.002944 Cardiolipin (tetrahexadecanoyl, n-C16:0) [periplasm] + 0.00229 Cardiolipin (tetrahexadec-9-enoyl, n-C16:1) [periplasm] + 0.00118 Cardiolipin (tetraoctadec-11-enoyl, n-C18:1) [periplasm] + 0.000168 Coenzyme A [cytosol] + 2.4e-05 Co2+ [cytosol] + 0.008151 Core oligosaccharide lipid A [extracellular space] + 0.129799 CTP [cytosol] + 0.000674 Copper [cytosol] + 0.088988 L-Cysteine [cytosol] + 0.024805 DATP [cytosol] + 0.025612 DCTP [cytosol] + 0.025612 DGTP [cytosol] + 0.024805 DTTP [cytosol] + 0.000223 Enterochelin [cytosol] + 0.000223 Flavin adenine dinucleotide oxidized [cytosol] + 0.006388 Fe2+ [cytosol] + 0.007428 Iron (Fe3+) [cytosol] + 0.255712 L-Glutamine [cytosol] + 0.255712 L-Glutamate [cytosol] + 0.595297 Glycine [cytosol] + 0.154187 Glycogen [cytosol] + 0.000223 Reduced glutathione [cytosol] + 0.209121 GTP [cytosol] + 70.0288 H2O [cytosol] + 0.000223 Heme O [cytosol] + 0.092056 L-Histidine [cytosol] + 0.282306 L-Isoleucine [cytosol] + 0.18569 Potassium [cytosol] + 0.437778 L-Leucine [cytosol] + 3e-06 Lipoate (protein bound) [cytosol] + 0.333448 L-Lysine [cytosol] + 3.1e-05 Malonyl CoA [cytosol] + 0.149336 L-Methionine [cytosol] + 0.008253 Magnesium [cytosol] + 0.000223 5,10-Methylenetetrahydrofolate [cytosol] + 0.000658 Manganese [cytosol] + 7e-06 Molybdate [cytosol] + 7e-06 Molybdopterin cytosine dinucleotide [cytosol] + 7e-06 Molybdopterin guanine dinucleotide [cytosol] + 0.000223 Menaquinol 8 [cytosol] + 0.001345 Two linked disacharide tripeptide murein units (uncrosslinked, middle of chain) [periplasm] + 0.000605 Two disacharide linked murein units, tripeptide crosslinked tetrapeptide (A2pm->D-ala) (middle of chain) [periplasm] + 0.005381 Two linked disacharide tetrapeptide murein units (uncrosslinked, middle of chain) [periplasm] + 0.005448 Two disacharide linked murein units, tetrapeptide corsslinked tetrapeptide (A2pm->D-ala) (middle of chain) [periplasm] + 0.000673 Three disacharide linked murein units (tetrapeptide crosslinked tetrapeptide (A2pm->D-ala) & tetrapeptide corsslinked tetrapeptide (A2pm->D-ala)) (middle of chain) [periplasm] + 0.001787 Nicotinamide adenine dinucleotide [cytosol] + 4.5e-05 Nicotinamide adenine dinucleotide - reduced [cytosol] + 0.000112 Nicotinamide adenine dinucleotide phosphate [cytosol] + 0.000335 Nicotinamide adenine dinucleotide phosphate - reduced [cytosol] + 0.012379 Ammonium [cytosol] + 0.000307 Nickel [cytosol] + 0.044164 Phosphatidylethanolamine (dihexadecanoyl, n-C16:0) [periplasm] + 0.03435 Phosphatidylethanolamine (dihexadec-9enoyl, n-C16:1) [periplasm] + 0.017704 Phosphatidylethanolamine (dioctadec-11-enoyl, n-C18:1) [periplasm] + 0.010599 Phosphatidylglycerol (dihexadecanoyl, n-C16:0) [periplasm] + 0.008244 Phosphatidylglycerol (dihexadec-9-enoyl, n-C16:1) [periplasm] + 0.004249 Phosphatidylglycerol (dioctadec-11-enoyl, n-C18:1) [periplasm] + 0.180021 L-Phenylalanine [cytosol] + 0.000223 Protoheme [cytosol] + 0.214798 L-Proline [cytosol] + 0.03327 Putrescine [cytosol] + 0.000223 Pyridoxal 5'-phosphate [cytosol] + 0.000223 Ubiquinol-8 [cytosol] + 0.000223 Riboflavin [cytosol] + 0.209684 L-Serine [cytosol] + 0.000223 Siroheme [cytosol] + 0.004126 Sulfate [cytosol] + 0.006744 Spermidine [cytosol] + 9.8e-05 Succinyl-CoA [cytosol] + 0.000223 5,6,7,8-Tetrahydrofolate [cytosol] + 0.000223 Thiamine diphosphate [cytosol] + 0.246506 L-Threonine [cytosol] + 0.055234 L-Tryptophan [cytosol] + 0.133993 L-Tyrosine [cytosol] + 5.5e-05 Undecaprenyl diphosphate [cytosol] + 0.140101 UTP [cytosol] + 0.411184 L-Valine [cytosol] + 0.000324 Zinc [cytosol] => 75.3772 ADP [cytosol] + 75.3772 H+ [cytosol] + 75.3732 Phosphate [cytosol] + 0.749831 Diphosphate [cytosol]

Biomass reaction E. coli biomass objective function (iML1515) - core - with 75.37 GAM estimate: 0.000223 10-Formyltetrahydrofolate [cytosol] + 2.6e-05 [2Fe-2S] iron-sulfur cluster [cytosol] + 0.000223 2-Octaprenyl-6-hydroxyphenol [cytosol] + 0.00026 [4Fe-4S] iron-sulfur cluster [cytosol] + 0.513689 L-Alanine [cytosol] + 0.000223 S-Adenosyl-L-methionine [cytosol] + 0.295792 L-Arginine [cytosol] + 0.241055 L-Asparagine [cytosol] + 0.241055 L-Aspartate [cytosol] + 75.5522 ATP [cytosol] + 2e-06 Biotin [cytosol] + 0.005205 Calcium [cytosol] + 0.005205 Chloride [cytosol] + 0.000576 Coenzyme A [cytosol] + 2.5e-05 Co2+ [cytosol] + 0.133508 CTP [cytosol] + 0.000709 Copper [cytosol] + 0.09158 L-Cysteine [cytosol] + 0.026166 DATP [cytosol] + 0.027017 DCTP [cytosol] + 0.027017 DGTP [cytosol] + 0.026166 DTTP [cytosol] + 0.000223 Flavin adenine dinucleotide oxidized [cytosol] + 0.006715 Fe2+ [cytosol] + 0.007808 Iron (Fe3+) [cytosol] + 0.26316 L-Glutamine [cytosol] + 0.26316 L-Glutamate [cytosol] + 0.612638 Glycine [cytosol] + 0.215096 GTP [cytosol] + 70.0288 H2O [cytosol] + 0.094738 L-Histidine [cytosol] + 0.290529 L-Isoleucine [cytosol] + 0.195193 Potassium [cytosol] + 0.019456 KDO(2)-lipid IV(A) [extracellular space] + 0.450531 L-Leucine [cytosol] + 0.343161 L-Lysine [cytosol] + 0.153686 L-Methionine [cytosol] + 0.008675 Magnesium [cytosol] + 0.000223 5,10-Methylenetetrahydrofolate [cytosol] + 0.000691 Manganese [cytosol] + 7e-06 Molybdate [cytosol] + 0.013894 Two disacharide linked murein units, pentapeptide crosslinked tetrapeptide (A2pm->D-ala) (middle of chain) [periplasm] + 0.001831 Nicotinamide adenine dinucleotide [cytosol] + 0.000447 Nicotinamide adenine dinucleotide phosphate [cytosol] + 0.013013 Ammonium [cytosol] + 0.000323 Nickel [cytosol] + 0.063814 Phosphatidylethanolamine (dihexadecanoyl, n-C16:0) [periplasm] + 0.075214 Phosphatidylethanolamine (dihexadec-9enoyl, n-C16:1) [periplasm] + 0.185265 L-Phenylalanine [cytosol] + 0.000223 Protoheme [cytosol] + 0.221055 L-Proline [cytosol] + 0.000223 Pyridoxal 5'-phosphate [cytosol] + 0.000223 Riboflavin [cytosol] + 0.215792 L-Serine [cytosol] + 0.000223 Siroheme [cytosol] + 0.004338 Sulfate [cytosol] + 9.8e-05 Succinyl-CoA [cytosol] + 0.000223 5,6,7,8-Tetrahydrofolate [cytosol] + 0.000223 Thiamine diphosphate [cytosol] + 0.253687 L-Threonine [cytosol] + 0.056843 L-Tryptophan [cytosol] + 0.137896 L-Tyrosine [cytosol] + 5.5e-05 Undecaprenyl diphosphate [cytosol] + 0.144104 UTP [cytosol] + 0.423162 L-Valine [cytosol] + 0.000341 Zinc [cytosol] => 75.3772 ADP [cytosol] + 75.3772 H+ [cytosol] + 75.3732 Phosphate [cytosol] + 0.773903 Diphosphate [cytosol]